Caption: Illustration of morphine presence and significance in giving rise to the catecholamine pathway in vertebrates (DA, dopamine, NE norepinephrine, E epinephrine). In invertebrates and vertebrates, the catecholamine evolved into separate chemical messenger families.
Paper: Dopamine, Morphine, and Nitric Oxide: An Evolutionary Signaling Triad. George B. Stefano, et al. CNS Neurosci Ther. 2010 Jun;16(3):e124-e137. PMC6493803, F3
Pathway figure: Illustration of morphine presence and significance in giving rise to the catecholamine pathway in vertebrates (DA, dopamine, NE norepinephrine, E epinephrine)
